GP1BB
Organism: Homo sapiens
Protein name: Platelet glycoprotein Ib beta chain

Receptors in cell-cell communication lists:
- ITGAM (Integrin alpha-M): listed by Cellinker (via LIANA)
- ITGB2 (Integrin beta-2): listed by Cellinker (via LIANA)
- SELP (P-selectin): listed by Cellinker (via LIANA)